Relations of Homo sapiens NDUFB2 in Recon X, through Pathway Commons
These relations were computed from reaction records, so a cited paper may support only one of the underlying steps.

NDUFB2 catalyses a step that follows the step catalysed by ABAT [PMID 2925663, 7721088, 8155713, 8269919, 8786138, 9417993 and 1 more]; ALDH1B1 [PMID 7180843, 10453733, 11047755, 19185523, 19185524]; ALDH2 [PMID 7180843, 10453733, 11047755, 19185523, 19185524]; ALDH3A2 [PMID 7180843, 10453733, 11047755, 19185523, 19185524]; ALDH7A1 [PMID 7180843, 10453733, 11047755, 19185523, 19185524]; ALDH9A1 [PMID 7180843, 10453733, 11047755, 19185523, 19185524]; CFAP410 [PMID 340460, 2115809, 2923620, 3338458, 7180843, 8401296 and 8 more]; COQ3 [PMID 1965190, 7180843, 7380842, 10777520, 11051212, 19185523 and 1 more]; ENTPD1 [PMID 3081514, 7180843, 19185523, 19185524]; ENTPD3 [PMID 3081514, 7180843, 19185523, 19185524]; ENTPD8 [PMID 3081514, 7180843, 19185523, 19185524]; LEFTY1 [PMID 3597357, 7180843, 9214289, 19185523, 19185524]; MARK1 [PMID 340460, 2115809, 2923620, 3338458, 7180843, 8401296 and 8 more]; PFKL [PMID 340460, 2115809, 2923620, 3338458, 7180843, 8401296 and 8 more]; PFKM [PMID 340460, 2115809, 2923620, 3338458, 7180843, 8401296 and 8 more]; PFKP [PMID 340460, 2115809, 2923620, 3338458, 7180843, 8401296 and 8 more]; PYCR1 [PMID 3597357, 7180843, 9214289, 19185523, 19185524]; PYCR2 [PMID 3597357, 7180843, 9214289, 19185523, 19185524]; PYCR3 [PMID 3597357, 7180843, 9214289, 19185523, 19185524]; VNN1 [PMID 7180843, 10453733, 11047755, 19185523, 19185524]; VNN2 [PMID 7180843, 10453733, 11047755, 19185523, 19185524]; VNN3P [PMID 7180843, 10453733, 11047755, 19185523, 19185524].
NDUFB2 catalyses a step that precedes the step catalysed by ABAT [PMID 2925663, 7721088, 8155713, 8269919, 8786138, 9417993 and 1 more]; ALDH1B1 [PMID 7180843, 10453733, 11047755, 19185523, 19185524]; ALDH2 [PMID 7180843, 10453733, 11047755, 19185523, 19185524]; ALDH3A2 [PMID 7180843, 10453733, 11047755, 19185523, 19185524]; ALDH7A1 [PMID 7180843, 10453733, 11047755, 19185523, 19185524]; ALDH9A1 [PMID 7180843, 10453733, 11047755, 19185523, 19185524]; CFAP410 [PMID 340460, 2115809, 2923620, 3338458, 7180843, 8401296 and 8 more]; ENTPD1 [PMID 3081514, 7180843, 19185523, 19185524]; ENTPD3 [PMID 3081514, 7180843, 19185523, 19185524]; ENTPD8 [PMID 3081514, 7180843, 19185523, 19185524]; LEFTY1 [PMID 3597357, 7180843, 9214289, 19185523, 19185524]; MARK1 [PMID 340460, 2115809, 2923620, 3338458, 7180843, 8401296 and 8 more]; PFKL [PMID 340460, 2115809, 2923620, 3338458, 7180843, 8401296 and 8 more]; PFKM [PMID 340460, 2115809, 2923620, 3338458, 7180843, 8401296 and 8 more]; PFKP [PMID 340460, 2115809, 2923620, 3338458, 7180843, 8401296 and 8 more]; PYCR1 [PMID 3597357, 7180843, 9214289, 19185523, 19185524]; PYCR2 [PMID 3597357, 7180843, 9214289, 19185523, 19185524]; PYCR3 [PMID 3597357, 7180843, 9214289, 19185523, 19185524]; VNN1 [PMID 7180843, 10453733, 11047755, 19185523, 19185524]; VNN2 [PMID 7180843, 10453733, 11047755, 19185523, 19185524]; VNN3P [PMID 7180843, 10453733, 11047755, 19185523, 19185524].
NDUFB2 controls consumption of 4-Aminobutanoate [PMID 2925663, 8155713, 8269919, 8786138, 9417993]; 4-ammoniobutanal [PMID 2925663, 8155713, 8269919, 8786138, 9417993]; coenzyme Q10 [PMID 7180843, 9878551, 11695836, 12231006, 12837546, 14741580 and 5 more].
NDUFB2 controls production of 4-Aminobutanoate [PMID 2925663, 8155713, 8269919, 8786138, 9417993]; 4-ammoniobutanal [PMID 2925663, 8155713, 8269919, 8786138, 9417993]; ubiquinol-10 [PMID 7180843, 19185523, 19185524].
NDUFB2 is in a complex with NDUFA1 [PMID 12611891, 14681455, 16756485, 16828051, 24344204, 30030361]; NDUFA10 [PMID 12611891, 14681455, 16756485, 16828051, 24344204, 30030361]; NDUFA11 [PMID 12611891, 14681455, 16756485, 16828051, 24344204, 30030361]; NDUFA12 [PMID 12611891, 14681455, 16756485, 16828051, 24344204, 30030361]; NDUFA13 [PMID 12611891, 14681455, 16756485, 16828051, 24344204, 30030361]; NDUFA2 [PMID 12611891, 14681455, 16756485, 16828051, 24344204, 30030361]; NDUFA3 [PMID 12611891, 14681455, 16756485, 16828051, 24344204, 30030361]; NDUFA4 [PMID 12611891, 15317750]; NDUFA5 [PMID 12611891, 14681455, 16756485, 16828051, 24344204, 30030361]; NDUFA6 [PMID 12611891, 14681455, 16756485, 16828051, 24344204, 30030361]; NDUFA7 [PMID 12611891, 14681455, 16756485, 16828051, 24344204, 30030361]; NDUFA8 [PMID 12611891, 14681455, 16756485, 16828051, 24344204, 30030361]; NDUFA9 [PMID 12611891, 14681455, 16756485, 16828051, 24344204, 30030361]; NDUFAB1 [PMID 12611891, 14681455, 15317750, 16756485, 16828051, 24344204 and 1 more]; NDUFB1 [PMID 12611891, 14681455, 15317750, 16756485, 16828051, 24344204 and 1 more]; NDUFB10 [PMID 12611891, 14681455, 15317750, 16756485, 16828051, 24344204 and 1 more]; NDUFB3 [PMID 12611891, 14681455, 15317750, 16756485, 16828051, 24344204 and 1 more]; NDUFB4 [PMID 12611891, 14681455, 15317750, 16756485, 16828051, 24344204 and 1 more]; NDUFB5 [PMID 12611891, 14681455, 15317750, 16756485, 16828051, 24344204 and 1 more]; NDUFB6 [PMID 12611891, 14681455, 15317750, 16756485, 16828051, 24344204 and 1 more]; NDUFB7 [PMID 12611891, 14681455, 15317750, 16756485, 16828051, 24344204 and 1 more]; NDUFB8 [PMID 12611891, 14681455, 15317750, 16756485, 16828051, 24344204 and 1 more]; NDUFB9 [PMID 12611891, 14681455, 15317750, 16756485, 16828051, 24344204 and 1 more]; NDUFC1 [PMID 12611891, 14681455, 16756485, 16828051, 24344204, 30030361]; NDUFC2 [PMID 12611891, 14681455, 15317750, 16756485, 16828051, 24344204 and 1 more].
NDUFB2 is in a complex with NDUFS1 [PMID 12611891, 14681455, 16756485, 16828051, 24344204, 30030361]; NDUFS2 [PMID 12611891, 14681455, 16756485, 16828051, 24344204, 30030361]; NDUFS3 [PMID 12611891, 14681455, 16756485, 16828051, 24344204, 30030361]; NDUFS4 [PMID 12611891, 14681455, 16756485, 16828051, 24344204, 30030361]; NDUFS5 [PMID 12611891, 14681455, 16756485, 16828051, 24344204, 30030361]; NDUFS6 [PMID 12611891, 14681455, 16756485, 16828051, 24344204, 30030361]; NDUFS7 [PMID 12611891, 14681455, 16756485, 16828051, 24344204, 30030361]; NDUFS8 [PMID 12611891, 14681455, 16756485, 16828051, 24344204, 30030361]; NDUFV1 [PMID 12611891, 14681455, 16756485, 16828051, 24344204, 30030361]; NDUFV2 [PMID 12611891, 14681455, 16756485, 16828051, 24344204, 30030361]; NDUFV3 [PMID 12611891, 14681455, 16756485, 16828051, 24344204, 30030361]; TUSC3.